# S2a-S4a:*-O3c:C1a+C1a-C1a+C1a
KEGG reaction class RC02555 (atom-type changes at the reaction centre, the different atoms and the matched atoms)

Substrate-product pairs:
- Dimethyl sulfide / Dimethyl sulfoxide

Reactions:
- Dimethyl sulfide + 2 Ferricytochrome c2 + H2O <=> Dimethyl sulfoxide + 2 Ferrocytochrome c2 + 2 H+ (R09500)
- Dimethyl sulfide + NADH + H+ + Oxygen <=> Dimethyl sulfoxide + NAD+ + H2O (R12319)
- Dimethyl sulfide + Menaquinone + H2O <=> Dimethyl sulfoxide + Menaquinol (R09501)

Pathways:
- Sulfur metabolism (rn00920)
- Metabolic pathways (rn01100)

Orthologs:
- dimethyl sulfoxide reductase iron-sulfur subunit (K00184)
- dimethyl sulfoxide reductase membrane subunit (K00185)
- anaerobic dimethyl sulfoxide reductase subunit A [EC:1.8.5.3] (K07306)
- anaerobic dimethyl sulfoxide reductase subunit B (K07307)
- anaerobic dimethyl sulfoxide reductase subunit C (K07308)
- dimethylsulfide dehydrogenase subunit alpha [EC:1.8.2.4] (K16964)
- dimethylsulfide dehydrogenase subunit beta (K16965)
- dimethylsulfide dehydrogenase subunit gamma (K16966)
